# fluvoxamine
Type: synthetic organic, approved drug

Targets:
1. SERT [SLC6A4] (inhibitor, inhibition, selective; pKd 8.7; human; PMID 9537821)
2. SERT [Slc6a4] (inhibitor, inhibition; pKi 8.2; rat; PMID 11311448)
3. sigma receptor chaperone 1 [SIGMAR1] (binding; pKi 7.4; human; PMID 23641311, 19200426)